Peptidoglycan biosynthesis in Streptococcus pneumoniae (strain CGSP14)

Class: Cell wall biogenesis

Member: D-alanine--D-alanine ligase, gene ddl (SPCG_1643), UniProt B2IRS6, EC 6.3.2.4
  2 D-alanine + ATP = D-alanyl-D-alanine + ADP + phosphate + H(+) [RHEA:11224]
  Cofactors: Mg(2+), Mn(2+)
  Location: Cytoplasm
  Evidence for the pathway: by sequence model
Member: Phospho-N-acetylmuramoyl-pentapeptide-transferase, gene mraY (SPCG_0340), UniProt B2ISQ5, EC 2.7.8.13
  UDP-N-acetyl-alpha-D-muramoyl-L-alanyl-gamma-D-glutamyl-L-lysyl-D-alanyl-D-alanine + di-trans,octa-cis-undecaprenyl phosphate = Mur2Ac(oyl-L-Ala-gamma-D-Glu-L-Lys-D-Ala-D-Ala)-di-trans,octa-cis-undecaprenyl diphosphate + UMP [RHEA:21920]
  Cofactors: Mg(2+)
  Location: Cell membrane; Multi-pass membrane protein
  Function: Catalyzes the initial step of the lipid cycle reactions in the biosynthesis of the cell wall peptidoglycan: transfers peptidoglycan precursor phospho-MurNAc-pentapeptide from UDP-MurNAc-pentapeptide onto the lipid carrier undecaprenyl phosphate, yielding undecaprenyl-pyrophosphoryl-MurNAc-pentapeptide, known as lipid I.
  Evidence for the pathway: by sequence model
Member: UDP-N-acetylenolpyruvoylglucosamine reductase, gene murB (SPCG_1378), UniProt B2IQK6, EC 1.3.1.98
  UDP-N-acetyl-alpha-D-muramate + NADP(+) = UDP-N-acetyl-3-O-(1-carboxyvinyl)-alpha-D-glucosamine + NADPH + H(+) [RHEA:12248]
  Cofactors: FAD
  Location: Cytoplasm
  Function: Cell wall formation.
  Evidence for the pathway: by sequence model
Member: UDP-N-acetylmuramate--L-alanine ligase, gene murC (SPCG_1506), UniProt B2IQY8, EC 6.3.2.8
  UDP-N-acetyl-alpha-D-muramate + L-alanine + ATP = UDP-N-acetyl-alpha-D-muramoyl-L-alanine + ADP + phosphate + H(+) [RHEA:23372]
  Location: Cytoplasm
  Evidence for the pathway: by sequence model
Member: UDP-N-acetylmuramoylalanine--D-glutamate ligase, gene murD (SPCG_0643), UniProt B2IN76, EC 6.3.2.9
  UDP-N-acetyl-alpha-D-muramoyl-L-alanine + D-glutamate + ATP = UDP-N-acetyl-alpha-D-muramoyl-L-alanyl-D-glutamate + ADP + phosphate + H(+) [RHEA:16429]
  Location: Cytoplasm
  Function: Cell wall formation. Catalyzes the addition of glutamate to the nucleotide precursor UDP-N-acetylmuramoyl-L-alanine (UMA).
  Evidence for the pathway: by sequence model
Member: UDP-N-acetylglucosamine--N-acetylmuramyl-(pentapeptide) pyrophosphoryl-undecaprenol N-acetylglucosamine transferase, gene murG (SPCG_0644), UniProt B2IN77, EC 2.4.1.227
  Mur2Ac(oyl-L-Ala-gamma-D-Glu-L-Lys-D-Ala-D-Ala)-di-trans,octa-cis-undecaprenyl diphosphate + UDP-N-acetyl-alpha-D-glucosamine = beta-D-GlcNAc-(1->4)-Mur2Ac(oyl-L-Ala-gamma-D-Glu-L-Lys-D-Ala-D-Ala)-di-trans,octa-cis-undecaprenyl diphosphate + UDP + H(+) [RHEA:23192]
  Location: Cell membrane; Peripheral membrane protein; Cytoplasmic side
  Function: Cell wall formation. Catalyzes the transfer of a GlcNAc subunit on undecaprenyl-pyrophosphoryl-MurNAc-pentapeptide (lipid intermediate I) to form undecaprenyl-pyrophosphoryl-MurNAc-(pentapeptide)GlcNAc (lipid intermediate II).
  Evidence for the pathway: by sequence model
Member: Glutamate racemase, gene murI (SPCG_1854), UniProt B2ISX9, EC 5.1.1.3
  L-glutamate = D-glutamate [RHEA:12813]
  Function: Provides the (R)-glutamate required for cell wall biosynthesis.
  Evidence for the pathway: by sequence model
